Category: Cytosol (part 1 of 2)
Organism: Homo sapiens
Source: HPA subcellular, location

Members (5090):
- AAAS, AAGAB, AAK1, AAMDC, AAMP, AANAT, AAR2, AARS1, AARSD1, ABCA12, ABCA13, ABCA8, ABCB11, ABCB4, ABCB6, ABCC8, ABCE1, ABCF1, ABCF2, ABCF3, ABHD13, ABHD14B, ABHD15, ABHD2, ABHD5, ABI2, ABITRAM, ABL2, ABLIM1, ABLIM3, ABR, ABRACL, ABRAXAS2, ABTB1, ABTB3, ACACA, ACAT2, ACBD6, ACBD7, ACCSL, ACIN1, ACKR2, ACLY, ACMSD, ACO1, ACOT11, ACOT12, ACOT7, ACOT9, ACOX2
- ACOXL, ACP1, ACP5, ACRBP, ACSBG2, ACSF2, ACTL6A, ACTL8, ACTN1, ACTN2, ACTN3, ACTN4, ACTR1A, ACTR1B, ACTR2, ACTR6, ACTRT3, ACVR1B, ACVR2A, ACYP1, ADA, ADAM17, ADAMTS15, ADAMTS20, ADAMTSL4, ADAP1, ADARB1, ADAT2, ADCK2, ADCK5, ADCY8, ADCY9, ADD2, ADGRE2, ADGRF3, ADGRG2, ADH1A, ADH1B, ADH1C, ADH4, ADH7, ADIRF, ADISSP, ADK, ADNP2, ADORA2B, ADRA1A, ADRA2B, ADRM1, ADSL
- ADSS2, AEBP1, AFAP1, AFAP1L2, AFF3, AFG2A, AFTPH, AGAP2, AGBL2, AGBL3, AGBL5, AGFG2, AGL, AGO1, AGO2, AGO3, AGO4, AGRN, AHCY, AHCYL1, AHCYL2, AHNAK, AHNAK2, AHR, AHRR, AHSA1, AIF1, AIFM2, AIM2, AIMP1, AIMP2, AIP, AIPL1, AIRIM, AK1, AK5, AK7, AK9, AKAP10, AKAP11, AKAP12, AKAP13, AKAP17A, AKAP3, AKAP5, AKNA, AKNAD1, AKR1A1, AKR1B1, AKR1B10
- AKR1B15, AKR1C1, AKR1C2, AKR1C3, AKR1C4, AKR1D1, AKR1E2, AKR7A2, AKR7A3, AKR7L, AKT1S1, AKT2, AKT3, AKTIP, ALAD, ALDH1A1, ALDH1A3, ALDH1L1, ALDH3A1, ALDH3A2, ALDH7A1, ALDH9A1, ALDOA, ALDOC, ALG13, ALG5, ALKBH5, ALMS1, ALOX12, ALOX12B, ALOX15B, ALOXE3, ALPK2, ALPL, ALS2, AMACR, AMBP, AMDHD1, AMDHD2, AMER3, AMHR2, AMIGO2, AMMECR1L, AMOTL1, AMPD2, AMPH, AMY1A, AMY1B, AMY1C, AMY2A
- AMY2B, AMZ2, ANAPC13, ANAPC16, ANKEF1, ANKH, ANKIB1, ANKLE1, ANKMY1, ANKMY2, ANKRD11, ANKRD12, ANKRD23, ANKRD24, ANKRD26, ANKRD27, ANKRD34A, ANKRD34B, ANKRD36, ANKRD36B, ANKRD36C, ANKRD37, ANKRD40, ANKRD42, ANKRD45, ANKRD46, ANKRD50, ANKRD55, ANKS1A, ANKS3, ANKS4B, ANKS6, ANKZF1, ANO6, ANP32A, ANP32B, ANP32E, ANTKMT, ANXA1, ANXA11, ANXA2, ANXA2R, ANXA4, ANXA6, ANXA9, AOC3, AOX1, AP1B1, AP1G1, AP1M1
- AP1M2, AP3B1, AP3B2, AP3D1, AP5S1, APAF1, APBB1IP, APBB3, APC2, APEH, APIP, APOA1, APOB, APOBEC3F, APOBEC3G, APOBEC3H, APOL6, APOO, APPL1, APPL2, APRT, AR, ARAP1, ARB2A, ARCN1, ARF1, ARF6, ARFGAP1, ARFGAP3, ARFGEF1, ARGLU1, ARHGAP1, ARHGAP10, ARHGAP11A, ARHGAP17, ARHGAP18, ARHGAP22, ARHGAP23, ARHGAP24, ARHGAP26, ARHGAP27, ARHGAP29, ARHGAP33, ARHGAP4, ARHGAP40, ARHGAP42, ARHGAP45, ARHGAP5, ARHGAP6, ARHGDIA
- ARHGDIB, ARHGDIG, ARHGEF1, ARHGEF10L, ARHGEF12, ARHGEF17, ARHGEF18, ARHGEF26, ARHGEF28, ARHGEF3, ARHGEF33, ARHGEF37, ARHGEF40, ARHGEF5, ARHGEF6, ARHGEF9, ARID3A, ARID4B, ARID5B, ARK2N, ARL11, ARL13A, ARL14EP, ARL2BP, ARL4A, ARL4C, ARL6, ARL6IP6, ARL9, ARMC5, ARMC6, ARMC7, ARMC8, ARMCX1, ARMCX3, ARMCX5, ARMCX6, ARMH1, ARMT1, ARPC1A, ARPC1B, ARPC5, ARPP19, ARPP21, ARRB2, ARSA, ARSF, ASAP2, ASB2, ASCC1
- ASCC2, ASCC3, ASCL1, ASIC3, ASL, ASMTL, ASNS, ASNSD1, ASPA, ASPDH, ASPM, ASPN, ASPRV1, ASS1, ASTN2, ASZ1, ATAD5, ATAT1, ATF5, ATF7, ATG13, ATG16L1, ATG3, ATG4B, ATG4C, ATG7, ATIC, ATOH1, ATOH7, ATP11B, ATP12A, ATP13A3, ATP23, ATP6V0A1, ATP6V0A4, ATP6V0B, ATP6V1A, ATP6V1C1, ATP6V1H, ATP8A1, ATP8B1, ATP8B2, ATP8B4, ATPAF2, ATRN, ATXN1, ATXN10, ATXN2, ATXN2L, ATXN7
- ATXN7L1, ATXN7L2, AUH, AURKA, AUTS2, AXDND1, AXIN2, AZIN2, B2M, B3GNT7, B4GALNT4, B4GALT3, B9D1, BAALC, BAAT, BABAM1, BABAM2, BACC1, BACH1, BACH2, BAG1, BAG2, BAG3, BAG6, BAIAP2, BAIAP2L1, BANF1, BANK1, BAP1, BARX2, BATF3, BAZ2B, BBC3, BBOF1, BBS4, BBS5, BBS9, BBX, BCAP29, BCAR1, BCAR3, BCAS4, BCCIP, BCDIN3D, BCL10, BCL2L14, BCL3, BCR, BDH2, BECN1
- BEGAIN, BEND4, BEND5, BEX1, BEX2, BEX3, BEX4, BFSP1, BFSP2, BHLHE22, BHMT, BICC1, BICD2, BICDL1, BICDL2, BICRAL, BID, BIN1, BIRC2, BIRC3, BIRC7, BLID, BLM, BLMH, BLOC1S4, BLTP2, BLTP3A, BLTP3B, BLVRA, BLVRB, BMERB1, BMF, BMI1, BMPR1A, BNIP2, BNIP5, BNIPL, BOLA3, BORA, BORCS7, BPIFB4, BPNT2, BRAF, BRAP, BRCA2, BRD10, BRD3OS, BRD7, BROX, BRPF1
- BRWD1, BRWD3, BSPRY, BTBD1, BTBD16, BTBD17, BTBD19, BTF3, BTF3L4, BTG1, BTK, BTN3A3, BTRC, BUB1, BUB1B, BZW2, C10orf62, C10orf90, C11orf21, C11orf96, C12orf54, C12orf60, C12orf71, C14orf119, C15orf39, C15orf61, C16orf46, C17orf100, C17orf58, C17orf75, C19orf12, C19orf67, C19orf73, C1GALT1, C1QL1, C1QL2, C1QL3, C1QL4, C1QTNF1, C1R, C1S, C1orf198, C1orf21, C1orf216, C1orf43, C1orf74, C1orf94, C22orf31, C2CD5, C2orf66
- C3orf18, C3orf20, C3orf38, C3orf49, C3orf70, C4orf36, C4orf46, C4orf54, C5orf58, C6orf132, C6orf47, C6orf62, C7orf25, C7orf57, C8orf48, C8orf76, C8orf88, C9orf40, C9orf43, C9orf72, CA4, CA7, CABCOCO1, CABIN1, CABYR, CACNA1B, CACNA1E, CACNA1G, CACNA2D2, CACNG6, CACTIN, CACYBP, CAD, CADM4, CALB2, CALCOCO1, CALCOCO2, CALHM2, CALM1, CALML4, CALML5, CAMK1, CAMK1D, CAMK1G, CAMK2N1, CAMKK1, CAMKK2, CAMSAP1, CAMSAP2, CAMTA1
- CAMTA2, CAND1, CAND2, CAP1, CAP2, CAPN1, CAPN10, CAPN2, CAPN5, CAPN7, CAPNS1, CAPNS2, CAPRIN1, CAPRIN2, CAPS, CAPZA2, CAPZB, CARD10, CARD14, CARF, CARMIL1, CARS1, CASK, CASKIN1, CASP1, CASP14, CASP2, CASP4, CASP6, CASP8, CAST, CASZ1, CATSPERZ, CAVIN2, CBFB, CBL, CBLB, CBLN1, CBLN2, CBLN4, CBR1, CBR3, CBX7, CC2D1A, CCBE1, CCDC106, CCDC110, CCDC112, CCDC117, CCDC121
- CCDC124, CCDC13, CCDC134, CCDC138, CCDC144A, CCDC15, CCDC152, CCDC159, CCDC167, CCDC175, CCDC18, CCDC183, CCDC184, CCDC190, CCDC198, CCDC24, CCDC25, CCDC27, CCDC3, CCDC40, CCDC43, CCDC50, CCDC57, CCDC6, CCDC65, CCDC66, CCDC68, CCDC7, CCDC71L, CCDC74A, CCDC74B, CCDC8, CCDC82, CCDC87, CCDC88B, CCDC9, CCDC97, CCDC9B, CCHCR1, CCKAR, CCN3, CCN4, CCNA2, CCNB1, CCNB2, CCNC, CCNG2, CCNI2, CCNJ, CCNQ
- CCNT2, CCSER2, CCT2, CCT3, CCT4, CCT6A, CCT6B, CCT7, CCT8, CD109, CD163L1, CD164L2, CD1B, CD207, CD2BP2, CD300A, CD33, CD3G, CD48, CD79B, CD81, CDAN1, CDC123, CDC14A, CDC14B, CDC20, CDC34, CDC37, CDC37L1, CDC42BPA, CDC42BPG, CDC42EP2, CDC42EP5, CDC45, CDC6, CDC73, CDCA2, CDCA3, CDCA4, CDCA7, CDCA7L, CDH24, CDK1, CDK11A, CDK13, CDK14, CDK16, CDK17, CDK19, CDK3
- CDK4, CDK5RAP1, CDK5RAP2, CDK5RAP3, CDK6, CDK7, CDKN1B, CDKN1C, CDKN2B, CDKN2C, CDKN2D, CDKN3, CDO1, CDPF1, CDR2L, CDV3, CDX2, CDX4, CEACAM7, CEBPE, CELA3A, CELA3B, CELSR2, CEMIP2, CENPV, CEP112, CEP120, CEP162, CEP170, CEP170B, CEP19, CEP192, CEP44, CEP55, CEP57, CEP63, CEP68, CEP70, CEP76, CEP85, CEP89, CEP95, CEP97, CERKL, CES2, CES4A, CFAP107, CFAP119, CFAP126, CFAP157
- CFAP298, CFAP299, CFAP337, CFAP410, CFAP43, CFAP45, CFAP53, CFAP54, CFAP57, CFAP61, CFAP70, CFAP97, CFL2, CFLAR, CGAS, CHAC2, CHAF1A, CHCHD1, CHCHD6, CHD5, CHD9, CHIC1, CHKB, CHM, CHML, CHMP1A, CHMP2A, CHMP2B, CHMP5, CHMP7, CHN1, CHODL, CHORDC1, CHP2, CHPF, CHPF2, CHRNA3, CHST10, CHST15, CHST2, CHST3, CHTF18, CHUK, CHURC1, CIAO1, CIAO2A, CIAO2B, CIAO3, CIB2, CIB3
- CIMIP5, CIMIP6, CIP2A, CIPC, CIROZ, CIT, CITED1, CITED2, CKAP2L, CKB, CKS1B, CKS2, CLASP2, CLBA1, CLCN2, CLCN5, CLCN6, CLDN20, CLDND1, CLEC4F, CLEC5A, CLIC1, CLIC2, CLIP1, CLMN, CLNS1A, CLP1, CLPX, CLTB, CLTC, CLU, CMA1, CMAS, CMC2, CMIP, CNBD2, CNBP, CNDP2, CNEP1R1, CNGB1, CNKSR1, CNKSR3, CNN3, CNNM1, CNNM3, CNOT1, CNOT10, CNOT2, CNOT3, CNOT6
- CNOT6L, CNPY2, CNRIP1, CNTLN, CNTRL, CNTROB, COG3, COL12A1, COL16A1, COL21A1, COL25A1, COL28A1, COL6A1, COL6A2, COMMD1, COMMD4, COMMD5, COMMD8, COMMD9, COMTD1, COPA, COPB1, COPG1, COPRS, COPS3, COPS7A, COPS8, COPS9, COQ10A, COQ10B, COQ2, COQ9, CORO1A, CORO1B, CORO2A, COTL1, COX10, COX19, COX6B2, CPD, CPEB1, CPEB2, CPEB3, CPLANE1, CPLANE2, CPNE2, CPNE3, CPNE4, CPNE5, CPNE9
- CPPED1, CPSF7, CPTP, CRABP2, CRADD, CRAMP1, CRAT, CREB3, CREB3L1, CREBL2, CRELD1, CRIP1, CRKL, CRLF3, CRMP1, CRTAP, CRTC1, CRTC3, CRY2, CRYAA, CRYAB, CRYBG1, CRYGA, CRYGB, CRYGC, CRYGD, CRYGS, CRYM, CRYZ, CRYZL1, CSDC2, CSDE1, CSE1L, CSGALNACT1, CSK, CSNK1A1, CSNK1A1L, CSNK1D, CSNK1E, CSNK1G1, CSNK1G2, CSPG5, CSRP3, CST6, CSTA, CSTB, CSTPP1, CTBS, CTC1, CTCFL
- CTIF, CTNNBIP1, CTNNBL1, CTNND2, CTPS1, CTPS2, CTSH, CTSV, CTTNBP2, CTTNBP2NL, CTU1, CTU2, CUEDC1, CUEDC2, CUL1, CUL5, CUL9, CUTC, CWC22, CWF19L2, CXXC5, CXorf38, CYB5A, CYB5B, CYB5R1, CYFIP2, CYGB, CYP26B1, CYP27A1, CYP2B6, CYP3A4, CYP3A43, CYP3A5, CYP3A7, CYRIB, CYTH2, CYTH3, CYTH4, CYTIP, CZIB, DAAM1, DAAM2, DAD1, DALRD3, DAPK3, DARS1, DAZAP1, DBNDD1, DBNDD2, DCAF12L1
- DCAF12L2, DCAF13, DCAF16, DCAF6, DCAF7, DCAF8, DCBLD1, DCBLD2, DCDC2, DCLK1, DCLK3, DCP1B, DCPS, DCTD, DCTN2, DCTN3, DCTN6, DCTPP1, DCUN1D1, DCUN1D2, DCUN1D3, DCX, DDAH1, DDHD2, DDI2, DDIAS, DDIT4, DDN, DDO, DDR1, DDX1, DDX20, DDX24, DDX25, DDX28, DDX3X, DDX3Y, DDX4, DDX51, DDX53, DDX55, DDX6, DDX60, DDX60L, DECR1, DEDD, DEF8, DEK, DENND1A, DENND1B
- DENND1C, DENND2D, DENND3, DENND4C, DENR, DEPDC1B, DEPDC7, DESI1, DEXI, DFFA, DGAT2, DGKD, DGKE, DGLUCY, DHODH, DHPS, DHRS1, DHRS11, DHRS7B, DHRSX, DHX29, DHX30, DHX36, DHX57, DHX58, DIABLO, DIAPH1, DICER1, DIDO1, DIMT1, DIP2C, DIPK1A, DIRAS3, DIS3, DIS3L, DISC1, DISP3, DIXDC1, DKK3, DLC1, DLEC1, DLGAP1, DLGAP5, DLST, DLX1, DLX3, DMAP1, DMKN, DMPK, DMXL1
- DNAAF19, DNAAF2, DNAAF3, DNAAF4, DNAAF5, DNAAF6, DNAAF9, DNAH12, DNAH14, DNAH7, DNAH9, DNAI7, DNAJA1, DNAJA2, DNAJA4, DNAJB1, DNAJB4, DNAJB5, DNAJB6, DNAJB7, DNAJB9, DNAJC13, DNAJC18, DNAJC2, DNAJC21, DNAJC24, DNAJC25, DNAJC27, DNAJC28, DNAJC6, DNAJC7, DNAJC9, DNAL1, DNAL4, DND1, DNM1L, DNM2, DNMBP, DNPEP, DNPH1, DNTT, DOCK1, DOCK10, DOCK3, DOCK4, DOCK5, DOCK6, DOCK8, DOHH, DOK1
- DOK3, DOK4, DOK6, DOLK, DONSON, DORIP1, DPF1, DPH2, DPH3, DPP3, DPP8, DPP9, DPPA4, DPYSL2, DPYSL3, DPYSL5, DRAP1, DRC12, DRD1, DRG1, DRG2, DRGX, DROSHA, DSCAM, DSN1, DST, DTD1, DTL, DTX1, DTX3L, DUS2, DUS3L, DUS4L, DUSP1, DUSP10, DUSP14, DUSP15, DUSP28, DUSP3, DUSP6, DUSP8, DUX4, DXO, DYDC2, DYNC1H1, DYNC1I2, DYNC1LI1, DYNC1LI2, DYNC2H1, DYNC2I1
- DYNC2I2, DYNC2LI1, DYNLL1, DYNLL2, DYNLT1, DYNLT2B, DYRK1A, DYRK2, DYRK3, DZIP1, DZIP1L, E2F8, ECD, ECM1, ECSIT, ECT2, EDARADD, EDF1, EDN2, EDNRA, EDNRB, EDRF1, EED, EEF1A1, EEF1A2, EEF1AKMT1, EEF1AKMT2, EEF1AKMT4, EEF1AKMT4-ECE2, EEF1B2, EEF1E1, EEF1G, EEF2, EEFSEC, EEIG1, EEIG2, EFCAB11, EFCAB13, EFCAB14, EFCAB2, EFCAB7, EFCC1, EFHB, EFHC1, EFHD2, EFL1, EFNA2, EFNA5, EFNB2, EFR3A
- EFR3B, EFS, EFTUD2, EGFR, EGLN1, EGLN3, EHBP1, EI24, EIF1AD, EIF1AX, EIF1AY, EIF2A, EIF2AK1, EIF2AK2, EIF2AK4, EIF2B1, EIF2B3, EIF2B5, EIF2D, EIF2S1, EIF2S2, EIF3A, EIF3B, EIF3C, EIF3CL, EIF3D, EIF3E, EIF3G, EIF3H, EIF3I, EIF3J, EIF3K, EIF3M, EIF4A1, EIF4A2, EIF4B, EIF4E, EIF4E2, EIF4EBP1, EIF4G1, EIF4G2, EIF4G3, EIF4H, EIF5, EIF5A, EIF5AL1, EIF5B, ELAC1, ELAVL1, ELAVL2
- ELL, ELMO2, ELMOD1, ELMOD2, ELOA, ELOA2, ELOF1, ELOVL3, ELP1, ELP2, ELP3, ELP5, ELP6, EML4, EMP2, ENAH, ENGASE, ENKUR, ENO1, ENO2, ENO3, ENO4, ENOX2, ENPP5, ENSA, ENTPD8, EOGT, EOMES, EPAS1, EPB41, EPB41L4B, EPB42, EPGN, EPHA3, EPHB1, EPHX2, EPN1, EPOP, EPRS1, EPS15, EPS8L1, EPS8L2, ERAL1, ERAP1, ERBB2, ERCC2, ERCC6L, ERCC6L2, EREG, ERF
- ERFL, ERG, ERH, ERI3, ERICH1, ERICH4, ERICH5, ERMAP, ERMARD, ERMN, ERN2, ERRFI1, ERV3-1, ERVFRD-1, ERVMER34-1, ERVV-1, ERVV-2, ESAM, ESD, ESRRB, ESYT2, ETAA1, ETFDH, ETNK1, ETS2, ETV3, ETV3L, ETV6, EVA1B, EVA1C, EVC, EVC2, EVI2A, EVI5L, EVL, EVPL, EXO5, EXOC1, EXOC3, EXOC6, EXOC6B, EXOC7, EXOC8, EXOSC10, EXOSC4, EXOSC8, EXTL2, EYA2, EYS, FAAH
- FAAP100, FABP1, FABP2, FABP4, FABP5, FABP7, FADD, FAH, FAIM, FAM110A, FAM110B, FAM111B, FAM114A1, FAM118A, FAM120A, FAM120B, FAM124A, FAM131B, FAM131C, FAM135A, FAM13A, FAM13C, FAM149B1, FAM151B, FAM161A, FAM161B, FAM163B, FAM169A, FAM171B, FAM174A, FAM181A, FAM184A, FAM185A, FAM186B, FAM193A, FAM199X, FAM210B, FAM221A, FAM241B, FAM43B, FAM47E, FAM53B, FAM72A, FAM72B, FAM72C, FAM72D, FAM76A, FAM81A, FAM83A, FAM83D
- FAM83E, FAM83G, FAM83H, FAM90A27P, FAM98C, FAN1, FANCD2, FARP1, FARP2, FARSA, FARSB, FAS, FASN, FAT4, FAU, FBP2, FBRSL1, FBXL18, FBXL22, FBXO10, FBXO16, FBXO2, FBXO3, FBXO31, FBXO32, FBXO34, FBXO41, FBXO45, FBXO46, FBXO7, FBXO8, FBXW12, FBXW8, FBXW9, FCHO1, FCHO2, FCHSD1, FCRLB, FDPS, FDXACB1, FEM1A, FEM1B, FER, FER1L6, FERMT2, FES, FEZ1, FEZ2, FEZF1, FEZF2
- FGD1, FGD3, FGF12, FGF13, FGF23, FGFR1, FHIP1A, FHIP2A, FHIP2B, FHL1, FHOD1, FKBP14, FKBP15, FKBP1A, FKBP1B, FKBP1C, FKBP3, FKBP4, FKBP5, FKBP6, FKBP8, FKRP, FLACC1, FLAD1, FLCN, FLII, FLNA, FLNB, FLNC, FLRT3, FLT1, FLYWCH1, FMN1, FMNL1, FMNL2, FMNL3, FMO4, FMO5, FMR1, FNBP1L, FNDC3A, FNDC4, FNDC8, FNIP2, FNTA, FOCAD, FOXC1, FOXD4L1, FOXM1, FOXN3
- FOXN4, FOXO1, FOXO4, FOXP3, FOXP4, FOXR1, FOXS1, FRAT1, FREM2, FRK, FRMD1, FRMD7, FRMD8, FRYL, FSCN1, FSD1, FSD2, FSTL1, FTCD, FTL, FTO, FTSJ1, FUBP3, FUT2, FUT8, FUT9, FUZ, FXN, FXR1, FXR2, FXYD1, FXYD4, FXYD6, FYN, FYTTD1, G2E3, G3BP1, G3BP2, G6PD, GAB3, GABARAPL1, GABARAPL2, GABBR1, GABPB2, GABRA5, GAD1, GADD45B, GADL1, GAGE1, GAGE10
- GAGE12B, GAGE12F, GAGE12G, GAGE12H, GAGE12J, GAGE13, GAGE2A, GAGE2E, GAL3ST4, GALE, GALK1, GALK2, GALNS, GALNT15, GALNT16, GALNT18, GALNT5, GALT, GANC, GAPDH, GAPVD1, GAREM1, GAREM2, GARIN1B, GARS1, GART, GAS2, GAS6, GAS8, GASK1B, GATA5, GBA2, GBE1, GBP2, GCA, GCC1, GCH1, GCK, GCKR, GCLC, GCLM, GCN1, GCNT7, GCSAML, GDAP1, GDF9, GDI1, GDI2, GDPD3, GDPGP1
- GEMIN4, GEMIN5, GEMIN7, GEMIN8, GET4, GFER, GFOD1, GFOD2, GFRA3, GFUS, GGN, GGPS1, GGT6, GGTA1, GHR, GID4, GIGYF2, GIMAP4, GIPC2, GIT1, GJB7, GJC2, GK5, GKAP1, GLE1, GLI1, GLIS1, GLMN, GLO1, GLOD4, GLRX, GLT1D1, GLTP, GLUL, GLYATL1, GLYATL1B, GLYCTK, GLYR1, GM2A, GMEB2, GMFB, GMFG, GMIP, GMNN, GMPS, GNA12, GNA13, GNAI1, GNAI2, GNAI3
- GNAL, GNAQ, GNAS, GNB1L, GNE, GNL3L, GNMT, GNPTG, GOLGA8A, GOLGA8B, GOLPH3L, GORAB, GP5, GP9, GPAA1, GPATCH1, GPATCH2L, GPATCH3, GPBP1, GPBP1L1, GPC1, GPC5, GPER1, GPHN, GPI, GPN1, GPN3, GPR142, GPR157, GPR173, GPR27, GPR34, GPR37, GPR63, GPR65, GPR83, GPRASP1, GPRASP2, GPRASP3, GPS1, GPSM2, GPX1, GPX2, GPX8, GRAMD1A, GRAMD1C, GRAMD2A, GRAMD2B, GRAP2, GRB14
- GRB2, GRB7, GREB1, GRHL3, GRHPR, GRINA, GRIP2, GRIPAP1, GRK2, GRK4, GRM7, GSDMA, GSDMB, GSDME, GSK3A, GSK3B, GSPT1, GSPT2, GSR, GSTA1, GSTA2, GSTA3, GSTA5, GSTM1, GSTM2, GSTM3, GSTM4, GSTM5, GSTP1, GSTT2, GSTT2B, GSTZ1, GSX1, GTDC1, GTF2A1, GTF2A1L, GTF2E2, GTF2IRD1, GTPBP1, GUCY1B1, GVQW3, GYG2, GYPA, GYS1, H1-4, H2BC11, H2BC12, H2BC12L, H2BC13, H2BC14
- H2BC15, H2BC17, H2BC18, H2BC21, H2BC26, H2BC3, H2BC5, H2BC7, H2BC9, H6PD, HABP4, HAL, HAO2, HAP1, HAPLN3, HARBI1, HARS1, HAUS1, HAUS2, HAUS6, HBS1L, HBZ, HCFC2, HCK, HCLS1, HDAC10, HDAC4, HDAC5, HDAC6, HDAC7, HDDC3, HDX, HEATR3, HEATR5B, HECA, HECW1, HELB, HERC2, HERC3, HERC4, HERC6, HERPUD1, HES4, HES5, HES6, HEXA, HEY1, HGH1, HGS, HHIPL2
- HID1, HIDE1, HIF1AN, HIF3A, HIGD2A, HIGD2B, HINT1, HINT3, HIP1R, HIPK1, HIPK3, HIVEP1, HJURP, HK2, HLCS, HLX, HMBOX1, HMCN1, HMGA1, HMGCS1, HMGN3, HMMR, HMOX2, HNF4G, HNMT, HNRNPLL, HOMER1, HOMER2, HOMER3, HOMEZ, HOOK2, HOOK3, HOPX, HORMAD2, HOXB5, HOXB7, HOXC11, HOXC6, HOXD10, HPCAL4, HPF1, HPGD, HPGDS, HPRT1, HPS5, HPS6, HRAS, HRC, HRH1, HROB
- HS1BP3, HSCB, HSD17B1, HSF1, HSF2BP, HSFX2, HSFY2, HSH2D, HSP90AA1, HSP90AB1, HSPA12A, HSPA1B, HSPA4, HSPA4L, HSPA5, HSPB1, HSPB6, HSPB8, HSPB9, HSPBP1, HSPH1, HTATIP2, HTR7, HTT, HUS1B, HUWE1, HYCC1, HYDIN, HYI, HYKK, HYLS1, IARS1, IBSP, ICA1, ICAM1, ICAM2, IDH1, IDNK, IDO2, IFI16, IFI27L2, IFI30, IFI35, IFIT1, IFIT3, IFITM5, IFNLR1, IFRD1, IFT122, IFT22
- IFT52, IFT57, IFT74, IFT81, IFT88, IFTAP, IGDCC4, IGF2BP1, IGF2BP2, IGF2BP3, IGFL4, IGHMBP2, IGKC, IGKV3-11, IGKV3-15, IGKV3-20, IGKV3-7, IGKV3D-11, IGKV3D-15, IGKV3D-20, IGKV3D-7, IGSF1, IGSF11, IGSF3, IKBKB, IKBKE, IKBKG, IKZF1, IKZF2, IKZF3, IKZF5, IL10RA, IL10RB, IL15RA, IL16, IL17RA, IL18, IL1A, IL1R1, IL1RAP, IL1RL1, IL1RN, IL20RA, IL20RB, IL21R, IL23A, IL31RA, IL36G, IL37, ILF2
- ILK, ILRUN, IMP3, IMPDH1, IMPDH2, IMUP, INA, ING1, INHBC, INO80, INO80C, INPP1, INPP5A, INPP5B, INPP5D, INPP5J, INPPL1, INSYN1, INTS10, INTS11, INTS12, INTS15, INTS5, INTU, INVS, IP6K1, IP6K3, IPO11, IPO4, IPO5, IPO7, IPO9, IPPK, IQCG, IQCH, IQCJ-SCHIP1, IQCK, IQSEC1, IQSEC3, IQUB, IRAG1, IRAK1, IRAK4, IREB2, IRF1, IRF2, IRF3, IRF4, IRF6, IRF7
- IRF9, IRS1, IRS2, IRX3, IRX5, ISCU, ISM2, ISOC2, ISYNA1, ITGAV, ITGB1BP1, ITGB1BP2, ITGB7, ITGB8, ITK, ITPA, ITPR3, ITPRID2, IVL, IVNS1ABP, JAG2, JAK3, JAZF1, JMJD1C, JMJD7, JOSD1, JPH3, JPH4, JPT1, JPT2, KALRN, KANK2, KANK4, KANSL1L, KANSL2, KARS1, KAT2B, KAT5, KAT6A, KAT7, KATNAL1, KATNB1, KAZN, KBTBD4, KCMF1, KCNA6, KCNC1, KCNC4, KCNH5, KCNJ12
- KCNJ15, KCNJ18, KCNK17, KCNK6, KCNMB4, KCNN1, KCNN3, KCNN4, KCNQ1, KCNS3, KCTD10, KCTD14, KCTD15, KCTD21, KCTD3, KCTD9, KDELR1, KDF1, KDM1A, KDM4B, KDM5A, KDM5B, KDM5C, KDM8, KDR, KEAP1, KEL, KHDC1, KHDC1L, KHK, KHNYN, KIAA0232, KIAA0408, KIAA0513, KIAA0753, KIAA1217, KIAA1958, KIAA2013, KIDINS220, KIF11, KIF14, KIF17, KIF18B, KIF1A, KIF20B, KIF21A, KIF21B, KIF26A, KIF2A, KIF2C
- KIF3A, KIF3B, KIF5A, KIF5B, KIF5C, KIF6, KIF7, KIF9, KIFC2, KIN, KLC1, KLC2, KLC3, KLC4, KLF11, KLF12, KLF2, KLF4, KLF6, KLF7, KLF9, KLHDC1, KLHDC8A, KLHDC8B, KLHL13, KLHL14, KLHL15, KLHL20, KLHL25, KLHL28, KLHL29, KLHL32, KLHL36, KLHL38, KLHL41, KLHL6, KLHL7, KLHL9, KLRB1, KMT2A, KMT2B, KMT2D, KMT5A, KNDC1, KNOP1, KNTC1, KPLCE, KPNA1, KPNA2, KPNA3
- KPNA5, KPNA6, KPNB1, KRAS, KRBA1, KRBOX5, KRCC1, KRT18, KRT2, KRT20, KRT23, KRT24, KRT31, KRT33A, KRT33B, KRT34, KRT7, KRT74, KRT75, KRT86, KRTAP25-1, KRTCAP3, KSR1, KXD1, KYAT1, KYAT3, KYNU, LACTB2, LAMA4, LAMB2, LAMP5, LAMTOR5, LANCL2, LAP3, LAPTM5, LARP1, LARP1B, LARP4, LARP4B, LARP7, LARS1, LAS1L, LAS2, LASP1, LATS2, LAX1, LAYN, LBHD1, LBX1, LCA5L
- LCLAT1, LCMT1, LCMT2, LCP1, LCP2, LDB3, LDHA, LDHAL6B, LDHB, LDHC, LDHD, LECT2, LEG1, LENG8, LEPR, LETM2, LGALS1, LGALS12, LGALS3, LGALS9, LGALS9B, LGALS9C, LHPP, LHX5, LHX6, LHX8, LIAT1, LIF, LILRA6, LILRB3, LIMA1, LIMD2, LIMK1, LIMK2, LIMS1, LIMS3, LIMS4, LIN28A, LIN28B, LIPA, LIPE, LIX1, LIX1L, LLGL2, LMBR1, LMBRD2, LMCD1, LMLN, LMO7, LMOD1
- LMOD2, LMTK2, LNP1, LNX1, LNX2, LONRF1, LPIN1, LPIN2, LPIN3, LPP, LPXN, LRBA, LRCH1, LRCH3, LRCH4, LRIG1, LRIG3, LRIT3, LRMDA, LRP1, LRRC1, LRRC14, LRRC14B, LRRC18, LRRC2, LRRC20, LRRC25, LRRC31, LRRC37B, LRRC45, LRRC4C, LRRC57, LRRC58, LRRC7, LRRC73, LRRC75A, LRRC75B, LRRFIP1, LRRK1, LRRK2, LRRN3, LRSAM1, LRTM2, LSAMP, LSG1, LSM1, LSM12, LSM14A, LSMEM1, LST1
- LTA4H, LTC4S, LTN1, LTV1, LURAP1, LUZP1, LUZP2, LXN, LYPD5, LYPD6, LYPLA1, LYPLA2, LYPLAL1, LYRM2, LYSMD3, LYSMD4, LZIC, LZTFL1, LZTR1, LZTS2, MACIR, MACO1, MADD, MAF1, MAFB, MAGEA1, MAGEA10, MAGEA11, MAGEA4, MAGEB2, MAGEC1, MAGEC2, MAGED1, MAGED2, MAGEE1, MAK, MALT1, MAMDC4, MAML2, MAOA, MAP1A, MAP1B, MAP1S, MAP2, MAP2K1, MAP2K2, MAP2K3, MAP2K6, MAP2K7, MAP3K1
- MAP3K10, MAP3K11, MAP3K13, MAP3K14, MAP3K19, MAP3K2, MAP3K20, MAP3K21, MAP3K4, MAP3K5, MAP3K6, MAP3K7, MAP3K8, MAP4, MAP4K5, MAP6D1, MAP7, MAP7D2, MAPK11, MAPK12, MAPK13, MAPK14, MAPK15, MAPK1IP1L, MAPK4, MAPK6, MAPK7, MAPK9, MAPKAP1, MAPKAPK5, MAPRE1, MARCHF10, MARCHF2, MARCHF7, MARCKS, MARCKSL1, MARK4, MARS1, MAS1L, MASP1, MAST1, MAST2, MAST4, MAT1A, MAT2A, MATCAP2, MATK, MB21D2, MBD3L2, MBD3L2B
- MBD3L4, MBD3L5, MBIP, MBNL1, MBNL3, MBOAT7, MBTD1, MBTPS2, MCC, MCF2, MCF2L2, MCM2, MCM3AP, MCM7, MCM8, MCMBP, MCRIP1, MCTP2, MCTS1, MCTS2, MCUB, MDH1, MDM1, MDM2, MDN1, ME1, MEA1, MEAK7, MED17, MED21, MED27, MEF2A, MEF2B, MEGF9, MEIS2, MEN1, MEOX1, MERTK, MESD, MEST, MET, METAP1, METAP2, METRN, METTL13, METTL16, METTL18, METTL21A, METTL25, METTL25B